Transcript abundance of genes related to central metabolic pathways under different conditions in K
Genetic basis of the highly efficient yeast Kluyveromyces marxianus: complete genome sequence and transcriptome analyses. Noppon Lertwattanasakul, et al. Biotechnol Biofuels. 2015;8:47. PMC4381506, F2

Transcript abundance of genes related to central metabolic pathways under different conditions in K. marxianus. The transcript abundance was determined by TSS analysis. The Y axis of each column graph shows the transcript abundance of each gene as TSS-tag ppm. Columns from left to right in each graph represent 30D (strong red), 30DS (soft orange), 45D (gray), and 30X (dark gray). Empty columns mean gene expression below the detectable level. (A) Central metabolic pathway. (B) Mitochondrial metabolic pathway. (C) Peroxisomal metabolic pathway. Abbreviations are as follows: G6P, glucose-6-phosphate; F6P, fructose-6-phosphate; FDP, fructose 1,6 bisphosphate; DHAP, dihydroxyacetone phosphate; DHA, dihydroxyacetone; GAP, glyceraldehyde-3-phosphate; 1,3-DPG, 1,3-bisphosphoglycerate; 3PG, 3-phosphoglycerate; 2PG, 2-phosphoglycerate; PEP, phosphoenolpyruvate; PYR, pyruvate; 6P1,5R, 6-phospho-D-glucono-1,5-lactone; 6PG, 6-phosphogluconate; Ru5P, ribulose-5-phosphate; R5P, ribose-5-phosphate; Xul5P, xylulose-5-phosphate; E4P, erythrose-4-phosphate; S7P, sedoheptulose-7-phosphate; NAD, nicotinamide adenine dinucleotide; NADP, nicotinamide adenine dinucleotide phosphate; Q, quinone; ATP, adenosine triphosphate; ADP, adenosine diphosphate.

Automatic matches of the figure's words to Homo sapiens gene names (unchecked): SP1, TK1, AIP, TPI1, CD2
